Olfr1445 (MGI:MGI:3031279)
GO-CAM causal activity model. Organism: Mus musculus.

Annotated activities:
- Or5b12b acts causally upstream of or within G protein-coupled receptor signaling pathway [sequence alignment: PMID 14611657]
- Or5b12b acts causally upstream of or within sensory perception of smell [sequence alignment: PMID 14611657]
- Or5b12b has olfactory receptor activity [sequence alignment: PMID 14611657]
Other statements:
- Or5b12b (located in membrane) [sequence alignment: PMID 14611657]